Caption: The mechanism by which Lipin3 regulates the Sirt1-p21-Caspase 3-GSDME pyroptosis signaling pathway in AKI
Paper: Lipin3 deficiency aggravates cisplatin induced acute kidney injury via activating Sirt1-p21-Caspase 3-GSDME pyroptosis pathway. Yu-Xing Liu, et al. Int J Biol Sci. 2025;21(12). PMC12435314, F9
Pathway figure: Lipin3 deficiency aggravates cisplatin induced acute kidney injury via activating Sirt1-p21-Caspase 3-GSDME pyroptosis pathway
